TRAF6 mediated NF-kB activation

Organism: Homo sapiens
Source: Reactome R-HSA-933542

Parent pathway: DDX58/IFIH1-mediated induction of interferon-alpha/beta

The TRAF6/TAK1 signal activates a canonical IKK complex, resulting in the activation of NF-kappaB as well as MAPK cascades leading to the activation of AP-1. Although TRAF6/TAK1 has been implicated in Tool like receptor (TLR) mediated cytokine production, the involvement of these molecules in the regulation of type I IFN induction mediated by RIG-I (DDX58)/MDA5 (IFIH1) pathway is largely unknown. According to the study done by Yoshida et al. the DDX58:MAVS pathway requires TRAF6 and MAP3K, MEKK1 to activate NF-kappaB and MAP Kinases for optimal induction of type I IFNs.
Evidence (PubMed): 18984593

Steps in order:

Step 1. Interaction of MEKK1 with TRAF6
TRAF6 requires MEKK1 (MAP3K1) to activate NF-kB and MEKK1 may interact with TRAF6, which in turn contributes to the activation of IKK and MAPKK, leading to the activation of NF-kB and AP-1. (Yoshida et al)
Inputs: dsRNA:RIG-I/MDA5:IPS-1:TRAF2/TRAF6 [mitochondrial outer membrane] + MAP3K1 [cytosol]
Outputs: dsRNA:DDX58/IFIH1:MAVS:TRAF2/TRAF6:MEKK1 [mitochondrial outer membrane]
Where:
  dsRNA:RIG-I/MDA5:IPS-1:TRAF2/TRAF6 = complex of IPS-1:TRAF2/TRAF6, dsRNA:RIG-I/MDA5
  IPS-1:TRAF2/TRAF6 = complex of MAVS, TRAF2, TRAF6
  TRAF2, TRAF6 = any of TRAF2, TRAF6
  dsRNA:RIG-I/MDA5 = any of viral dsRNA:IFIH1, 2xviral dsRNA:2xK63polyUb-DDX58:2xRNF135,TRIM25:2xATP
  viral dsRNA:IFIH1 = complex of IFIH1, MDA5 ligand
  MDA5 ligand = any of MV dsRNA intermediate form, FLUAV dsRNA Stranded, RSV dsRNA
  2xviral dsRNA:2xK63polyUb-DDX58:2xRNF135,TRIM25:2xATP = complex of 2 RNF135,TRIM25,TRIM4, 2 DDX58 ligand, 2 ATP, 2 Ub-RIG-I (RIGI)
  RNF135,TRIM25,TRIM4 = any of RNF135, TRIM25, TRIM4
  DDX58 ligand = any of FLUAV dsRNA Stranded, 5'-ppp poly-U/UC RNA variants, RV RNA
  Ub-RIG-I (RIGI): with ubiquitinylated lysine at 154, ubiquitinylated lysine at 164, ubiquitinylated lysine at 172
  dsRNA:DDX58/IFIH1:MAVS:TRAF2/TRAF6:MEKK1 = complex of dsRNA:RIG-I/MDA5:IPS-1:TRAF2/TRAF6, MAP3K1
Evidence (PubMed): 18984593
Follows, from another pathway: Recruitment of TRAF6/TRAF2 to MAVS (in TRAF6 mediated IRF7 activation)
Leads to: step 2

Step 2. Activation of IKK by MEKK1
In Human, IKKs - IkB kinase (IKK) complex serves as the master regulator for the activation of NF-kB by various stimuli. It contains two catalytic subunits, IKK alpha and IKK beta, and a regulatory subunit, IKKgamma/NEMO. The activation of IKK complex and NFkB mediated antiviral responce are dependent on the phosphorylation of IKK alpha/beta at its activation loop and the ubiquitination of NEMO.[Solt et al 2009]; [Li et al 2002]. NEMO ubiquitination by TRAF6 is required for optimal activation of IKKalpha/beta; it's remained unclear if NEMO subunit undergoes K63-linked or linear ubiquitination.
This basic trimolecular complex is referred to as the IKK complex. Each catalytic IKK subunit has a N-term kinase domain a leucine zipper (LZ) motifs, a helix-loop-helix (HLH) and a C-ter NEMO binding domain (NBD). IKK catalytic subunits are dimerized through their LZ motifs.
IKK beta is the major IKK catalytic subunit for NF-kB activation. MEKK1 can activate both IKK-alpha (IKKA) and IKK-beta (IKKB) in vivo. MEKK1 phosphorylates Ser-176 and Ser-180 in IKKA and Ser-177 and Ser-181 in IKKB activation loop and thus activate the IKK kinase activity, leading to the IkB alpha phosphorylation and NF-kB activation.
Inputs: 4 ATP + CHUK:IKBKB:IKBKG
Outputs: 4 ADP + Activated IKK Complex
Takes place in: cytosol
Enzyme or catalyst: dsRNA:DDX58/IFIH1:MAVS:TRAF2/TRAF6:MEKK1 [mitochondrial outer membrane], MAP kinase kinase kinase activity (active unit: MAP3K1) (EC 2.7.11.25)
Where:
  CHUK:IKBKB:IKBKG = complex of CHUK, IKBKG, IKBKB
  Activated IKK Complex = complex of p-S177,S181-IKBKB, IKBKG, p-S176,S180-CHUK
  p-S177,S181-IKBKB: with O-phospho-L-serine at 177, O-phospho-L-serine at 181
  p-S176,S180-CHUK: with O-phospho-L-serine at 176, O-phospho-L-serine at 180
Evidence (PubMed): 9689078, 19666475, 12221085, 9008162
Leads to: step 3

Step 3. Active IKK Complex phosphorylates NF-kappa-B inhibitor
In human, IkBs (NFKBIA, NFKBIB or NFKBIE) are inhibitory proteins that sequesters NF-kappa-B in the cytoplasm, by masking a nuclear localization signal, located just at the C-terminal end of the RelA (p65) subunit of the RelA:NFKB1 heterodimer.
A key event in NF-kappa-B activation involves phosphorylation of IkB by an IkB kinase (IKK). The phosphorylation and ubiquitination of IkB kinase complex is mediated by two distinct pathways, either the classical or alternative pathway. In the classical NF-kappa-B signaling pathway, the activated IKK (IkB kinase) complex, predominantly acting through IKK beta (IKKb, IKBKB) in an IKK gamma (IKBKG, NEMO)-dependent manner, catalyzes the phosphorylation of IkBs (at sites equivalent to Ser32 and Ser36 of human NFKBIA (IkB-alpha) or Ser19 and Ser22 of NFKBIB (IkB-beta)). Once phosphorylated, IkB undergoes ubiquitin-mediated degradation, releasing NF-kappa-B.
Inputs: 4 ATP + IkBs:NFkB
Outputs: 4 ADP + NFkB Complex + Phospho-NF-kappaB Inhibitor
Takes place in: cytosol
Enzyme or catalyst: Activated IKK Complex, protein serine/threonine kinase activity (active unit: p-S177,S181-IKBKB) (EC 2.7.11.-)
Inhibitors (-): NKIRAS
Where:
  IkBs:NFkB = complex of IkB, NFkB Complex
  IkB = any of NFKBIA, NFKBIB
  NFkB Complex = complex of NFkB, RELA
  NFkB = any of NFkB1 p50, NFkB2 p52
  Phospho-NF-kappaB Inhibitor = any of p-S32,S36-NFKBIA, p-S19,S23-NFKBIB
  p-S32,S36-NFKBIA: with O-phospho-L-serine at 32, O-phospho-L-serine at 36
  p-S19,S23-NFKBIB: with O-phospho-L-serine at 19, O-phospho-L-serine at 23
  NKIRAS = any of NKIRAS1, NKIRAS2
Evidence (PubMed): 17047224, 19666475, 27701768, 12221085, 10723127
Follows, from another pathway: Activated TAK1 mediates phosphorylation of the IKK Complex (in SARS-CoV-2 activates/modulates innate and adaptive immune responses); NF-kappa-B inhibitor binds NF-kappa-B complex (in TAK1-dependent IKK and NF-kappa-B activation); RIP1 facilitates IKK complex phosphorylation (in RIP-mediated NFkB activation via ZBP1)
Leads to: step 4
Leads on, in another pathway, to: NFkB complex translocates from the cytosol to the nucleus (in RIP-mediated NFkB activation via ZBP1)

Step 4. NF-kappa-B complex is transported from cytosol to nucleus
NFkB is a family of transcription factors that play pivotal roles in immune, inflammatory, and antiapoptotic responses. There are five NF-kB/Rel family members, p65 (RelA), RelB, c-Rel, p50/p105 (NF-kappa-B1) and p52/p100 (NF-kappa-B2). All members of the NFkB family contain a highly conserved DNA-binding and dimerization domain called Rel-homology region (RHR). The RHR is responsible for homo- or heterodimerization. Therefore, NF-kappa-B exists in unstimulated cells as homo or heterodimers; the most common heterodimer is p65/p50. NF-kappa-B is sequestered in the cytosol of unstimulated cells through the interactions with a class of inhibitor proteins called IkBs, which mask the nuclear localization signal of NF-kB and prevent its nuclear translocation. Various stimuli induce the activation of the IkB kinase (IKK) complex, which then phosphorylates IkBs. The phosphorylated IkBs are ubiquitinated and then degraded through the proteasome-mediated pathway. The degradation of IkBs releases NF-kappa-B and and it can be transported into nucleus where it induces the expression of target genes.
Though the signaling cascade is unclear, several pieces of experimental data suggest that activation of AGER leads to sustained activation and upregulation of NFkappaB, measured as NFkappaB translocation to the nucleus, and increased levels of de novo synthesized NFkappaB.
Inputs: NFkB Complex [cytosol]
Outputs: NFkB Complex [nucleoplasm]
Activated by: AGER ligands:AGER [plasma membrane]
Where:
  AGER ligands:AGER = complex of AGER, AGER ligands
  AGER ligands = any of AGE adducts:Peptide, S100A12 dimer, S100B homodimer, HMGB1, SAA1(19-122), APP(672-713), APP(672-711)
  AGE adducts:Peptide = complex of Peptide, AGE adducts
  AGE adducts = any of NECML, N(6)-(1-carboxyethyl)-L-lysine
  NECML = N(6)-carboxymethyl-L-lysine
  S100A12 dimer = complex of 2 S100A12
  S100B homodimer = complex of 2 S100B
Evidence (PubMed): 15145317, 11723063, 16056267, 10723127
Follows, from another pathway: Active IKBKB phosphorylates NF-kappa-B inhibitor (in TAK1-dependent IKK and NF-kappa-B activation)
Leads on, in another pathway, to: NFKB_complex binding to CD274 gene (in Regulation of PD-L1(CD274) transcription)

Members (25): AGER, APP, CHUK, HMGB1, IFIH1, IKBKB, IKBKG, MAP3K1, MAVS, NFKB1, NFKB2, NFKBIA, NFKBIB, NKIRAS1, NKIRAS2, RELA, RIGI, RNF135, S100A12, S100B, SAA1, TRAF2, TRAF6, TRIM25, TRIM4